# cysteine-S-conjugate beta-lyase
KEGG ortholog K14155
Symbol: patB, malY
EC: 4.4.1.13

[Reactions catalysed]
  L-Cysteine + H2O <=> Hydrogen sulfide + Pyruvate + Ammonia (R00782)
  L-Cystathionine + H2O <=> L-Homocysteine + Ammonia + Pyruvate (R01286)
  L-Cystine + H2O <=> Pyruvate + Ammonia + Thiocysteine (R02408)
  L-Selenocystathionine + H2O <=> Selenohomocysteine + Ammonia + Pyruvate (R04941)
  L-Cysteine-S-conjugate + H2O <=> Thiol + Ammonia + Pyruvate (R12188)

[Pathways]
  Cysteine and methionine metabolism (map00270)
  Selenocompound metabolism (map00450)
  Metabolic pathways (map01100)
  Biosynthesis of secondary metabolites (map01110)
  Biosynthesis of amino acids (map01230)

[Modules]
  Methionine biosynthesis, aspartate => homoserine => methionine (M00017)

[Functional classification]
  KEGG Orthology (KO) > Brite Hierarchies > Protein families: metabolism > Amino acid related enzymes
  Enzymes > 4. Lyases > 4.4  Carbon-sulfur lyases > 4.4.1  Carbon-sulfur lyases (only sub-subclass identified to date) > 4.4.1.13  cysteine-S-conjugate beta-lyase
  Amino acid related enzymes > Aminotransferase (transaminase) > Class II

[Genes in model organisms]
  Escherichia coli K-12 MG1655: malY
  Bacillus subtilis subsp. subtilis 168: patB
  Mycobacterium tuberculosis H37Rv: Rv0075, Rv2294

[Cross-references]
  COG: COG1168
  GO: 0047804

[References]
  Zdych E et al. MalY of Escherichia coli is an enzyme with the activity of a beta C-S lyase (cystathionase). J Bacteriol 177:5035-9 (1995) PMID:7665481
  Auger S et al. The PatB protein of Bacillus subtilis is a C-S-lyase. Biochimie 87:231-8 (2005) doi:10.1016/j.biochi.2004.09.007
